YGR161C-C (SGD:S000007367)
GO-CAM causal activity model. Organism: Saccharomyces cerevisiae S288C.

Annotated activities:
- YGR161C-C has RNA binding [sequence similarity: PMID 9582191]
- YGR161C-C acts in retrotransposition [sequence similarity: PMID 9582191]
Other statements:
- YGR161C-C (located in retrotransposon nucleocapsid) [sequence similarity: PMID 9582191]